Cell Envelope Biosynthesis in Escherichia coli B str. REL606
Subsystem of iECB_1328, a genome-scale metabolic model of Escherichia coli B str. REL606. It holds 133 reactions and 52 genes.

- Acetoacetyl-ACP + H+ + NADPH ⇌ (3R)-3-Hydroxyacyl-[acyl-carrier protein] + NADP+ in the cytosol. 3-oxoacyl-[acyl-carrier-protein] reductase (n-C4:0) (EC 1.1.1.100), encoded by fabG.
- (3R)-3-Hydroxyacyl-[acyl-carrier protein] → But-2-enoyl-[acyl-carrier protein] + H2O in the cytosol. 3-hydroxyacyl-[acyl-carrier-protein] dehydratase (n-C4:0) (EC 4.2.1.58), encoded by fabA or fabZ.
- But-2-enoyl-[acyl-carrier protein] + H+ + NADH → Butyryl-ACP (n-C4:0ACP) + NAD+ in the cytosol. Enoyl-[acyl-carrier-protein] reductase (NADH) (n-C4:0) (EC 2.3.1.-), encoded by fabI.
- Butyryl-ACP (n-C4:0ACP) + H+ + Malonyl-[acyl-carrier protein] → 3-Oxohexanoyl-[acyl-carrier protein] + Acyl carrier protein + CO2 in the cytosol. 3-oxoacyl-[acyl-carrier-protein] synthase (n-C6:0) (EC 2.3.1.86), encoded by fabF or fabB.
- 3-Oxohexanoyl-[acyl-carrier protein] + H+ + NADPH ⇌ (R)-3-Hydroxyhexanoyl-[acyl-carrier protein] + NADP+ in the cytosol. 3-oxoacyl-[acyl-carrier-protein] reductase (n-C6:0) (EC 2.3.1.86, 2.3.1.-, 2.3.1.85, 1.1.1.100), encoded by fabG.
- (R)-3-Hydroxyhexanoyl-[acyl-carrier protein] → H2O + Trans-Hex-2-enoyl-[acyl-carrier protein] in the cytosol. 3-hydroxyacyl-[acyl-carrier-protein] dehydratase (n-C6:0) (EC 2.3.1.85, 4.2.1.58, 2.3.1.86, 4.2.1.59, 2.3.1.-), encoded by fabA or fabZ.
- H+ + NADH + Trans-Hex-2-enoyl-[acyl-carrier protein] → Hexanoyl-ACP (n-C6:0ACP) + NAD+ in the cytosol. Enoyl-[acyl-carrier-protein] reductase (NADH) (n-C6:0) (EC 2.3.1.-), encoded by fabI.
- H+ + Hexanoyl-ACP (n-C6:0ACP) + Malonyl-[acyl-carrier protein] → 3-Oxooctanoyl-[acyl-carrier protein] + Acyl carrier protein + CO2 in the cytosol. 3-oxoacyl-[acyl-carrier-protein] synthase (n-C8:0) (EC 2.3.1.86), encoded by fabB or fabF.
- 3-Oxooctanoyl-[acyl-carrier protein] + H+ + NADPH ⇌ (R)-3-Hydroxyoctanoyl-[acyl-carrier protein] + NADP+ in the cytosol. 3-oxoacyl-[acyl-carrier-protein] reductase (n-C8:0) (EC 2.3.1.86, 2.3.1.-, 2.3.1.85, 1.1.1.100), encoded by fabG.
- (R)-3-Hydroxyoctanoyl-[acyl-carrier protein] → H2O + Trans-Oct-2-enoyl-[acyl-carrier protein] in the cytosol. 3-hydroxyacyl-[acyl-carrier-protein] dehydratase (n-C8:0) (EC 2.3.1.85, 4.2.1.58, 2.3.1.86, 4.2.1.61, 4.2.1.59, 2.3.1.-), encoded by fabA or fabZ.
- H+ + NADPH + Trans-Oct-2-enoyl-[acyl-carrier protein] → NADP+ + Octanoyl-ACP (n-C8:0ACP) in the cytosol. Enoyl-[acyl-carrier-protein] reductase (NADPH) (n-C8:0) (EC 2.3.1.86), encoded by fabI.
- H+ + Malonyl-[acyl-carrier protein] + Octanoyl-ACP (n-C8:0ACP) → 3-Oxodecanoyl-[acyl-carrier protein] + Acyl carrier protein + CO2 in the cytosol. 3-oxoacyl-[acyl-carrier-protein] synthase (n-C10:0) (EC 2.3.1.86), encoded by fabB or fabF.
- 3-Oxodecanoyl-[acyl-carrier protein] + H+ + NADPH ⇌ (R)-3-Hydroxydecanoyl-[acyl-carrier protein] + NADP+ in the cytosol. 3-oxoacyl-[acyl-carrier-protein] reductase (n-C10:0) (EC 2.3.1.86, 2.3.1.-, 2.3.1.85, 1.1.1.100), encoded by fabG.
- (R)-3-Hydroxydecanoyl-[acyl-carrier protein] → H2O + Trans-Dec-2-enoyl-[acyl-carrier protein] in the cytosol. 3-hydroxyacyl-[acyl-carrier-protein] dehydratase (n-C10:0) (EC 2.3.1.85, 4.2.1.58, 4.2.1.60, 2.3.1.86, 4.2.1.61, 4.2.1.59, 2.3.1.-), encoded by fabA or fabZ.
- H+ + NADH + Trans-Dec-2-enoyl-[acyl-carrier protein] → Decanoyl-ACP (n-C10:0ACP) + NAD+ in the cytosol. Enoyl-[acyl-carrier-protein] reductase (NADH) (n-C10:0) (EC 2.3.1.-), encoded by fabI.
- Decanoyl-ACP (n-C10:0ACP) + H+ + Malonyl-[acyl-carrier protein] → 3-Oxododecanoyl-[acyl-carrier protein] + Acyl carrier protein + CO2 in the cytosol. 3-oxoacyl-[acyl-carrier-protein] synthase (n-C12:0) (EC 2.3.1.86), encoded by fabF or fabB.
- 3-Oxododecanoyl-[acyl-carrier protein] + H+ + NADPH ⇌ (R)-3-Hydroxydodecanoyl-[acyl-carrier protein] + NADP+ in the cytosol. 3-oxoacyl-[acyl-carrier-protein] reductase (n-C12:0) (EC 2.3.1.86, 2.3.1.-, 2.3.1.85, 1.1.1.100), encoded by fabG.
- (R)-3-Hydroxydodecanoyl-[acyl-carrier protein] → H2O + Trans-Dodec-2-enoyl-[acyl-carrier protein] in the cytosol. 3-hydroxyacyl-[acyl-carrier-protein] dehydratase (n-C12:0) (EC 2.3.1.85, 4.2.1.58, 4.2.1.60, 2.3.1.86, 4.2.1.61, 4.2.1.59, 2.3.1.-), encoded by fabZ or fabA.
- H+ + NADH + Trans-Dodec-2-enoyl-[acyl-carrier protein] → Dodecanoyl-ACP (n-C12:0ACP) + NAD+ in the cytosol. Enoyl-[acyl-carrier-protein] reductase (NADH) (n-C12:0) (EC 2.3.1.-), encoded by fabI.
- Dodecanoyl-ACP (n-C12:0ACP) + H+ + Malonyl-[acyl-carrier protein] → 3-Oxotetradecanoyl-[acyl-carrier protein] + Acyl carrier protein + CO2 in the cytosol. 3-oxoacyl-[acyl-carrier-protein] synthase (n-C14:0) (EC 2.3.1.86), encoded by fabB or fabF.
- 3-Oxotetradecanoyl-[acyl-carrier protein] + H+ + NADPH ⇌ (R)-3-Hydroxytetradecanoyl-[acyl-carrier protein] + NADP+ in the cytosol. 3-oxoacyl-[acyl-carrier-protein] reductase (n-C14:0) (EC 2.3.1.86, 2.3.1.-, 2.3.1.85, 1.1.1.100), encoded by fabG.
- (R)-3-Hydroxytetradecanoyl-[acyl-carrier protein] → H2O + Trans-Tetradec-2-enoyl-[acyl-carrier protein] in the cytosol. 3-hydroxyacyl-[acyl-carrier-protein] dehydratase (n-C14:0) (EC 2.3.1.85, 2.3.1.86, 4.2.1.61, 4.2.1.59, 2.3.1.-), encoded by fabA or fabZ.
- H+ + NADH + Trans-Tetradec-2-enoyl-[acyl-carrier protein] → Myristoyl-ACP (n-C14:0ACP) + NAD+ in the cytosol. Enoyl-[acyl-carrier-protein] reductase (NADH) (n-C14:0) (EC 2.3.1.-), encoded by fabI.
- H+ + Malonyl-[acyl-carrier protein] + Myristoyl-ACP (n-C14:0ACP) → 3-Oxohexadecanoyl-[acyl-carrier protein] + Acyl carrier protein + CO2 in the cytosol. 3-oxoacyl-[acyl-carrier-protein] synthase (n-C16:0) (EC 2.3.1.86), encoded by fabB or fabF.
- 3-Oxohexadecanoyl-[acyl-carrier protein] + H+ + NADPH ⇌ R-3-hydroxypalmitoyl-[acyl-carrier protein] + NADP+ in the cytosol. 3-oxoacyl-[acyl-carrier-protein] reductase (n-C16:0) (EC 2.3.1.86, 2.3.1.-, 2.3.1.85, 1.1.1.100), encoded by fabG.
- R-3-hydroxypalmitoyl-[acyl-carrier protein] → H2O + Trans-Hexadec-2-enoyl-[acyl-carrier protein] in the cytosol. 3-hydroxyacyl-[acyl-carrier-protein] dehydratase (n-C16:0) (EC 2.3.1.85, 2.3.1.86, 4.2.1.61, 4.2.1.59, 2.3.1.-), encoded by fabA or fabZ.
- H+ + NADH + Trans-Hexadec-2-enoyl-[acyl-carrier protein] → NAD+ + Palmitoyl-ACP (n-C16:0ACP) in the cytosol. Enoyl-[acyl-carrier-protein] reductase (NADH) (n-C16:0) (EC 1.3.1.9), encoded by fabI.
- H+ + Malonyl-[acyl-carrier protein] + Palmitoyl-ACP (n-C16:0ACP) → 3-Oxooctadecanoyl-[acyl-carrier protein] + Acyl carrier protein + CO2 in the cytosol. 3-oxoacyl-[acyl-carrier-protein] synthase (n-C18:0) (EC 2.3.1.41), encoded by fabF or fabB.
- 3-Oxooctadecanoyl-[acyl-carrier protein] + H+ + NADPH ⇌ (R)-3-Hydroxyoctadecanoyl-[acyl-carrier protein] + NADP+ in the cytosol. 3-oxoacyl-[acyl-carrier-protein] reductase (n-C18:0) (EC 1.1.1.100), encoded by fabG.
- (R)-3-Hydroxyoctadecanoyl-[acyl-carrier protein] → H2O + Trans-octadec-2-enoyl-[acyl-carrier protein] in the cytosol. 3-hydroxyacyl-[acyl-carrier-protein] dehydratase (n-C18:0) (EC 4.2.1.61, 4.2.1.-, 2.3.1.-), encoded by fabA or fabZ.
- H+ + NADH + Trans-octadec-2-enoyl-[acyl-carrier protein] → NAD+ + Octadecanoyl-ACP (n-C18:0ACP) in the cytosol. Enoyl-[acyl-carrier-protein] reductase (NADH) (n-C18:0) (EC 1.3.1.9), encoded by fabI.
- H+ + NADPH + Trans-octadec-2-enoyl-[acyl-carrier protein] → NADP+ + Octadecanoyl-ACP (n-C18:0ACP) in the cytosol. Enoyl-[acyl-carrier-protein] reductase (NADPH) (n-C18:0) (EC 1.3.1.10), encoded by fabI.
- Acyl carrier protein + ATP + Tetradecanoate (n-C14:0) → AMP + Myristoyl-ACP (n-C14:0ACP) + Diphosphate in the cytosol. Acyl-[acyl-carrier-protein] synthetase (n-C14:0) (EC 6.2.1.20), encoded by aas and acpP.
- H2O + Myristoyl-ACP (n-C14:0ACP) → Acyl carrier protein + H+ + Tetradecanoate (n-C14:0) in the cytosol. Fatty-acyl-ACP hydrolase (EC 3.1.2.14), encoded by acpH.
- Acyl carrier protein + ATP + Tetradecenoate (n-C14:1) → AMP + Diphosphate + Cis-tetradec-7-enoyl-[acyl-carrier protein] (n-C14:1) in the cytosol. Acyl-[acyl-carrier-protein] synthetase  (n-C14:1) (EC 6.2.1.20), encoded by aas and acpP.
- H+ + Malonyl-[acyl-carrier protein] + Cis-tetradec-7-enoyl-[acyl-carrier protein] (n-C14:1) → 3-oxo-cis-palm-9-eoyl-[acyl-carrier protein] + Acyl carrier protein + CO2 in the cytosol. 3-oxoacyl-[acyl-carrier-protein] synthase (n-C16:1) (EC 2.3.1.41), encoded by fabB.
- 3-oxo-cis-palm-9-eoyl-[acyl-carrier protein] + H+ + NADPH → (R)-3-hydroxy-cis-palm-9-eoyl-[acyl-carrier protein] + NADP+ in the cytosol. 3-oxoacyl-[acyl-carrier-protein] reductase (n-C16:1) (EC 1.1.1.100), encoded by fabG.
- (R)-3-hydroxy-cis-palm-9-eoyl-[acyl-carrier protein] → H2O + Trans-3-cis-9-palmitoleoyl-[acyl-carrier protein] in the cytosol. 3-hydroxyacyl-[acyl-carrier-protein] dehydratase (n-C16:1) (EC 4.2.1.61), encoded by fabZ or fabA.
- H+ + NADH + Trans-3-cis-9-palmitoleoyl-[acyl-carrier protein] → Cis-hexadec-9-enoyl-[acyl-carrier protein] (n-C16:1) + NAD+ in the cytosol. Enoyl-[acyl-carrier-protein] reductase (NADH) (n-C16:1) (EC 1.3.1.9), encoded by fabI.
- H+ + Cis-hexadec-9-enoyl-[acyl-carrier protein] (n-C16:1) + Malonyl-[acyl-carrier protein] → 3-oxo-cis-vacc-11-enoyl-[acyl-carrier protein] + Acyl carrier protein + CO2 in the cytosol. 3-oxoacyl-[acyl-carrier-protein] synthase (n-C18:1) (EC 2.3.1.179), encoded by fabF.
- 3-oxo-cis-vacc-11-enoyl-[acyl-carrier protein] + H+ + NADPH → (R)-3-hydroxy-cis-vacc-11-enoyl-[acyl-carrier protein] + NADP+ in the cytosol. 3-oxoacyl-[acyl-carrier-protein] reductase (n-C18:1) (EC 1.1.1.100), encoded by fabG.
- (R)-3-hydroxy-cis-vacc-11-enoyl-[acyl-carrier protein] → H2O + Trans-3-cis-11-vacceoyl-[acyl-carrier protein] in the cytosol. 3-hydroxyacyl-[acyl-carrier-protein] dehydratase (n-C18:1) (EC 4.2.1.61), encoded by fabA or fabZ.
- H+ + NADH + Trans-3-cis-11-vacceoyl-[acyl-carrier protein] → NAD+ + Cis-octadec-11-enoyl-[acyl-carrier protein] (n-C18:1) in the cytosol. Enoyl-[acyl-carrier-protein] reductase (NADH) (n-C18:1) (EC 1.3.1.9), encoded by fabI.
- H+ + NADPH + Trans-3-cis-11-vacceoyl-[acyl-carrier protein] → NADP+ + Cis-octadec-11-enoyl-[acyl-carrier protein] (n-C18:1) in the cytosol. Enoyl-[acyl-carrier-protein] reductase (NADPH) (n-C18:1) (EC 1.3.1.10), encoded by fabI.
- Acyl carrier protein + ATP + Hexadecanoate (n-C16:0) → AMP + Palmitoyl-ACP (n-C16:0ACP) + Diphosphate in the cytosol. Acyl-[acyl-carrier-protein] synthetase  (n-C16:0) (EC 6.2.1.20), encoded by aas and acpP.
- H2O + Palmitoyl-ACP (n-C16:0ACP) → Acyl carrier protein + H+ + Hexadecanoate (n-C16:0) in the cytosol. Fatty-acyl-ACP hydrolase (EC 3.1.2.14), encoded by acpH.
- Acyl carrier protein + ATP + Hexadecenoate (n-C16:1) → AMP + Cis-hexadec-9-enoyl-[acyl-carrier protein] (n-C16:1) + Diphosphate in the cytosol. Acyl-[acyl-carrier-protein] synthetase  (n-C16:1), encoded by aas and acpP.
- H2O + Cis-hexadec-9-enoyl-[acyl-carrier protein] (n-C16:1) → Acyl carrier protein + H+ + Hexadecenoate (n-C16:1) in the cytosol. Fatty-acyl-ACP hydrolase (EC 3.1.2.14), encoded by acpH.
- Acyl carrier protein + ATP + Octadecenoate (n-C18:1) → AMP + Cis-octadec-11-enoyl-[acyl-carrier protein] (n-C18:1) + Diphosphate in the cytosol. Acyl-[acyl-carrier-protein] synthetase  (n-C18:1), encoded by aas and acpP.
- Acyl carrier protein + ATP + Octadecanoate (n-C18:0) → AMP + Octadecanoyl-ACP (n-C18:0ACP) + Diphosphate in the cytosol. Acyl-[acyl-carrier-protein] synthetase  (n-C18:0) (EC 6.2.1.20), encoded by aas and acpP.
- Acyl carrier protein + ATP + Dodecanoate (n-C12:0) → AMP + Dodecanoyl-ACP (n-C12:0ACP) + Diphosphate in the cytosol. Acyl-[acyl-carrier-protein] synthetase  (n-C12:0) (EC 6.2.1.), encoded by aas and acpP.
- Dodecanoyl-ACP (n-C12:0ACP) + H2O → Acyl carrier protein + Dodecanoate (n-C12:0) + H+ in the cytosol. Fatty-acyl-ACP hydrolase (EC 3.1.2.21), encoded by acpH.
- Acyl carrier protein + ATP + Decanoate (n-C10:0) → AMP + Decanoyl-ACP (n-C10:0ACP) + Diphosphate in the cytosol. Acyl-[acyl-carrier-protein] synthetase  (n-C10:0) (EC 6.2.1.20), encoded by aas and acpP.
- Decanoyl-ACP (n-C10:0ACP) + H2O → Acyl carrier protein + Decanoate (n-C10:0) + H+ in the cytosol. Fatty-acyl-ACP hydrolase (EC 3.1.2.21), encoded by acpH.
- Acyl carrier protein + ATP + Octanoate (n-C8:0) → AMP + Octanoyl-ACP (n-C8:0ACP) + Diphosphate in the cytosol. Acyl-[acyl-carrier-protein] synthetase  (n-C8:0) (EC 6.2.1.), encoded by aas and acpP.
- H2O + Octanoyl-ACP (n-C8:0ACP) → Acyl carrier protein + H+ + Octanoate (n-C8:0) in the cytosol. Fatty-acyl-ACP hydrolase (EC 3.1.2.21), encoded by acpH.
- H+ + NADPH + Trans-3-cis-9-palmitoleoyl-[acyl-carrier protein] → Cis-hexadec-9-enoyl-[acyl-carrier protein] (n-C16:1) + NADP+ in the cytosol. Enoyl-[acyl-carrier-protein] reductase (NADPH) (n-C16:1) (EC 1.3.1.10), encoded by fabI.
- H2O + Cis-tetradec-7-enoyl-[acyl-carrier protein] (n-C14:1) → Acyl carrier protein + H+ + Tetradecenoate (n-C14:1) in the cytosol. Fatty-acyl-ACP hydrolase (EC 3.1.2.14), encoded by acpH.
- H+ + NADPH + Trans-Hexadec-2-enoyl-[acyl-carrier protein] → NADP+ + Palmitoyl-ACP (n-C16:0ACP) in the cytosol. Enoyl-[acyl-carrier-protein] reductase (NADPH) (n-C16:0) (EC 1.3.1.10), encoded by fabI.
- H+ + NADPH + Trans-Tetradec-2-enoyl-[acyl-carrier protein] → Myristoyl-ACP (n-C14:0ACP) + NADP+ in the cytosol. Enoyl-[acyl-carrier-protein] reductase (NADPH) (n-C14:0) (EC 2.3.1.86), encoded by fabI.
- H+ + NADPH + Trans-Dodec-2-enoyl-[acyl-carrier protein] → Dodecanoyl-ACP (n-C12:0ACP) + NADP+ in the cytosol. Enoyl-[acyl-carrier-protein] reductase (NADPH) (n-C12:0) (EC 2.3.1.86), encoded by fabI.
- H+ + NADPH + Trans-Dec-2-enoyl-[acyl-carrier protein] → Decanoyl-ACP (n-C10:0ACP) + NADP+ in the cytosol. Enoyl-[acyl-carrier-protein] reductase (NADPH) (n-C10:0) (EC 2.3.1.86), encoded by fabI.
- Trans-Dec-2-enoyl-[acyl-carrier protein] ⇌ Cis-dec-3-enoyl-[acyl-carrier protein] (n-C10:1) in the cytosol. Trans-2-decenoyl-ACP isomerase, encoded by fabA.
- Cis-dec-3-enoyl-[acyl-carrier protein] (n-C10:1) + H+ + Malonyl-[acyl-carrier protein] → 3-oxo-cis-dodec-5-enoyl-[acyl-carrier protein] + Acyl carrier protein + CO2 in the cytosol. 3-oxoacyl-[acyl-carrier-protein] synthase (n-C12:1) (EC 2.3.1.41), encoded by fabB.
- 3-oxo-cis-dodec-5-enoyl-[acyl-carrier protein] + H+ + NADPH → (R)-3-hydroxy-cis-dodec-5-enoyl-[acyl-carrier protein] + NADP+ in the cytosol. 3-oxoacyl-[acyl-carrier-protein] reductase (n-C12:1) (EC 1.1.1.100), encoded by fabG.
- (R)-3-hydroxy-cis-dodec-5-enoyl-[acyl-carrier protein] → H2O + Trans-3-cis-5-dodecenoyl-[acyl-carrier protein] in the cytosol. 3-hydroxyacyl-[acyl-carrier-protein] dehydratase (n-C12:1) (EC 4.2.1.61), encoded by fabZ or fabA.
- H+ + NADH + Trans-3-cis-5-dodecenoyl-[acyl-carrier protein] → Cis-dodec-5-enoyl-[acyl-carrier protein] (n-C12:1) + NAD+ in the cytosol. Enoyl-[acyl-carrier-protein] reductase (NADH) (n-C12:1) (EC 1.3.1.9), encoded by fabI.
- Cis-dodec-5-enoyl-[acyl-carrier protein] (n-C12:1) + H+ + Malonyl-[acyl-carrier protein] → 3-oxo-cis-myristol-7-eoyl-[acyl-carrier protein] + Acyl carrier protein + CO2 in the cytosol. 3-oxoacyl-[acyl-carrier-protein] synthase (n-C14:1) (EC 2.3.1.41), encoded by fabB.
- 3-oxo-cis-myristol-7-eoyl-[acyl-carrier protein] + H+ + NADPH → (R)-3-hydroxy-cis-myristol-7-eoyl-[acyl-carrier protein] + NADP+ in the cytosol. 3-oxoacyl-[acyl-carrier-protein] reductase (n-C14:1) (EC 1.1.1.100), encoded by fabG.
- (R)-3-hydroxy-cis-myristol-7-eoyl-[acyl-carrier protein] → H2O + Trans-3-cis-7-myristoleoyl-[acyl-carrier protein] in the cytosol. 3-hydroxyacyl-[acyl-carrier-protein] dehydratase (n-C14:1) (EC 4.2.1.61), encoded by fabA or fabZ.
- H+ + NADH + Trans-3-cis-7-myristoleoyl-[acyl-carrier protein] → NAD+ + Cis-tetradec-7-enoyl-[acyl-carrier protein] (n-C14:1) in the cytosol. Enoyl-[acyl-carrier-protein] reductase (NADH) (n-C14:1) (EC 1.3.1.9), encoded by fabI.
- H+ + NADPH + Trans-3-cis-7-myristoleoyl-[acyl-carrier protein] → NADP+ + Cis-tetradec-7-enoyl-[acyl-carrier protein] (n-C14:1) in the cytosol. Enoyl-[acyl-carrier-protein] reductase (NADPH) (n-C14:1) (EC 1.3.1.10), encoded by fabI.
- H+ + NADPH + Trans-3-cis-5-dodecenoyl-[acyl-carrier protein] → Cis-dodec-5-enoyl-[acyl-carrier protein] (n-C12:1) + NADP+ in the cytosol. Enoyl-[acyl-carrier-protein] reductase (NADPH) (n-C12:1) (EC 1.3.1.10), encoded by fabI.
- H+ + NADH + Trans-Oct-2-enoyl-[acyl-carrier protein] → NAD+ + Octanoyl-ACP (n-C8:0ACP) in the cytosol. Enoyl-[acyl-carrier-protein] reductase (NADH) (n-C8:0) (EC 2.3.1.-), encoded by fabI.
- H+ + NADPH + Trans-Hex-2-enoyl-[acyl-carrier protein] → Hexanoyl-ACP (n-C6:0ACP) + NADP+ in the cytosol. Enoyl-[acyl-carrier-protein] reductase (NADPH) (n-C6:0) (EC 2.3.1.86), encoded by fabI.
- But-2-enoyl-[acyl-carrier protein] + H+ + NADPH → Butyryl-ACP (n-C4:0ACP) + NADP+ in the cytosol. Enoyl-[acyl-carrier-protein] reductase (NADPH) (n-C4:0) (EC 2.3.1.86), encoded by fabI.
- 2 D-Alanine + ATP ⇌ ADP + D-Alanyl-D-alanine + H+ + Phosphate in the cytosol. D-alanine-D-alanine ligase (reversible) (EC 6.3.2.4), encoded by ddlA or ddlB.
- D-Alanyl-D-alanine + ATP + UDP-N-acetylmuramoyl-L-alanyl-D-gamma-glutamyl-meso-2,6-diaminopimelate → ADP + H+ + Phosphate + UDP-N-acetylmuramoyl-L-alanyl-D-glutamyl-meso-2,6-diaminopimeloyl-D-alanyl-D-alanine in the cytosol. UDP-N-acetylmuramoyl-L-alanyl-D-glutamyl-meso-2,6-diaminopimeloyl-D-alanyl-D-alanine synthetase (EC 6.3.2.10), encoded by murF.
- Undecaprenyl phosphate + UDP-N-acetylmuramoyl-L-alanyl-D-glutamyl-meso-2,6-diaminopimeloyl-D-alanyl-D-alanine → Undecaprenyl-diphospho-N-acetylmuramoyl-L-alanyl-D-glutamyl-meso-2,6-diaminopimeloyl-D-alanyl-D-alanine + UMP in the cytosol. Phospho-N-acetylmuramoyl-pentapeptide-transferase (meso-2,6-diaminopimelate) (EC 2.7.8.13), encoded by mraY.
- UDP-N-acetyl-D-glucosamine + Undecaprenyl-diphospho-N-acetylmuramoyl-L-alanyl-D-glutamyl-meso-2,6-diaminopimeloyl-D-alanyl-D-alanine → H+ + Undecaprenyl-diphospho-N-acetylmuramoyl-(N-acetylglucosamine)-L-ala-D-glu-meso-2,6-diaminopimeloyl-D-ala-D-ala + UDP in the cytosol. UDP-N-acetylglucosamine-N-acetylmuramyl-(pentapeptide)pyrophosphoryl-undecaprenol N-acetylglucosamine transferase (EC 2.4.1.227), encoded by murG.
- Ethanolamine → Acetaldehyde + Ammonium in the cytosol. Ethanolamine ammonia-lyase (EC 4.3.1.7), encoded by eutC and eutB.
- ATP [cytosol] + CoA [cytosol] + H+ [periplasm] + Hexadecanoate (n-C16:0) [periplasm] → AMP [cytosol] + H+ [cytosol] + Palmitoyl-CoA (n-C16:0CoA) [cytosol] + Diphosphate [cytosol]. Fatty-acid-CoA ligase (hexadecanoate transport via vectoral Co-A coupling), encoded by ydiD or fadD.
- H2O + Palmitoyl-CoA (n-C16:0CoA) → CoA + H+ + Hexadecanoate (n-C16:0) in the cytosol. Fatty-acid-CoA thioesterase (hexadecanoate) (EC 3.1.2.22, 3.1.2.2), encoded by tesB.
- ATP [cytosol] + CoA [cytosol] + H+ [periplasm] + Hexadecenoate (n-C16:1) [periplasm] → AMP [cytosol] + H+ [cytosol] + Hexadecenoyl-CoA (n-C16:1CoA) [cytosol] + Diphosphate [cytosol]. Fatty-acid-CoA ligase (hexadecenoate transport via vectoral Co-A coupling), encoded by fadD or ydiD.
- H2O + Hexadecenoyl-CoA (n-C16:1CoA) → CoA + H+ + Hexadecenoate (n-C16:1) in the cytosol. Fatty-acid-CoA thioesterase (hexadecenoate), encoded by tesB.
- ATP [cytosol] + CoA [cytosol] + H+ [periplasm] + Octadecanoate (n-C18:0) [periplasm] → AMP [cytosol] + H+ [cytosol] + Diphosphate [cytosol] + Stearoyl-CoA (n-C18:0CoA) [cytosol]. Fatty-acid-CoA ligase (octadecanoate transport via vectoral Co-A coupling), encoded by ydiD or fadD.
- H2O + Stearoyl-CoA (n-C18:0CoA) → CoA + H+ + Octadecanoate (n-C18:0) in the cytosol. Fatty-acid-CoA thioesterase (octadecanoate) (EC 3.1.2.2), encoded by tesB.
- ATP [cytosol] + CoA [cytosol] + H+ [periplasm] + Octadecenoate (n-C18:1) [periplasm] → AMP [cytosol] + H+ [cytosol] + Octadecenoyl-CoA (n-C18:1CoA) [cytosol] + Diphosphate [cytosol]. Fatty-acid-CoA ligase (octadecenoate transport via vectoral Co-A coupling), encoded by fadD or ydiD.
- H2O + Octadecenoyl-CoA (n-C18:1CoA) → CoA + H+ + Octadecenoate (n-C18:1) in the cytosol. Fatty-acid-CoA thioesterase (octadecenoate), encoded by tesB.
- ATP [cytosol] + CoA [cytosol] + H+ [periplasm] + Hexanoate (n-C6:0) [periplasm] → AMP [cytosol] + H+ [cytosol] + Hexanoyl-CoA (n-C6:0CoA) [cytosol] + Diphosphate [cytosol]. Fatty-acid-CoA ligase (hexanoate transport via vectoral Co-A coupling), encoded by fadD or ydiD.
- H2O + Hexanoyl-CoA (n-C6:0CoA) → CoA + H+ + Hexanoate (n-C6:0) in the cytosol. Fatty-acid-CoA thioesterase (hexanoate), encoded by tesB.
- ATP [cytosol] + CoA [cytosol] + H+ [periplasm] + Octanoate (n-C8:0) [periplasm] → AMP [cytosol] + H+ [cytosol] + Octanoyl-CoA (n-C8:0CoA) [cytosol] + Diphosphate [cytosol]. Fatty-acid-CoA ligase (octanoate transport via vectoral Co-A coupling), encoded by fadD or ydiD.
- H2O + Octanoyl-CoA (n-C8:0CoA) → CoA + H+ + Octanoate (n-C8:0) in the cytosol. Fatty-acid-CoA thioesterase (octanoate), encoded by tesB.
- ATP [cytosol] + CoA [cytosol] + Decanoate (n-C10:0) [periplasm] + H+ [periplasm] → AMP [cytosol] + Decanoyl-CoA (n-C10:0CoA) [cytosol] + H+ [cytosol] + Diphosphate [cytosol]. Fatty-acid-CoA ligase (decanoate transport via vectoral Co-A coupling), encoded by fadD or ydiD.
- Decanoyl-CoA (n-C10:0CoA) + H2O → CoA + Decanoate (n-C10:0) + H+ in the cytosol. Fatty-acid-CoA thioesterase (decanoate) (EC 3.1.2.2), encoded by tesB.
- ATP [cytosol] + CoA [cytosol] + Dodecanoate (n-C12:0) [periplasm] + H+ [periplasm] → AMP [cytosol] + Dodecanoyl-CoA (n-C12:0CoA) [cytosol] + H+ [cytosol] + Diphosphate [cytosol]. Fatty-acid-CoA ligase (dodecanoate transport via vectoral Co-A coupling), encoded by ydiD or fadD.
- Dodecanoyl-CoA (n-C12:0CoA) + H2O → CoA + Dodecanoate (n-C12:0) + H+ in the cytosol. Fatty-acid-CoA thioesterase (dodecanoate) (EC 3.1.2.2), encoded by tesB.
- ATP [cytosol] + CoA [cytosol] + H+ [periplasm] + Tetradecanoate (n-C14:0) [periplasm] → AMP [cytosol] + H+ [cytosol] + Diphosphate [cytosol] + Tetradecanoyl-CoA (n-C14:0CoA) [cytosol]. Fatty-acid-CoA ligase (tetradecanoate transport via vectoral Co-A coupling), encoded by ydiD or fadD.
- H2O + Tetradecanoyl-CoA (n-C14:0CoA) → CoA + H+ + Tetradecanoate (n-C14:0) in the cytosol. Fatty-acid-CoA thioesterase (tetradecanoate) (EC 3.1.2.2), encoded by tesB.
- ATP [cytosol] + CoA [cytosol] + H+ [periplasm] + Tetradecenoate (n-C14:1) [periplasm] → AMP [cytosol] + H+ [cytosol] + Diphosphate [cytosol] + Tetradecenoyl-CoA (n-C14:1CoA) [cytosol]. Fatty-acid-CoA ligase (tetradecenoate transport via vectoral Co-A coupling), encoded by ydiD or fadD.
- H2O + Tetradecenoyl-CoA (n-C14:1CoA) → CoA + H+ + Tetradecenoate (n-C14:1) in the cytosol. Fatty-acid-CoA thioesterase (tetradecenoate), encoded by tesB.
- Acetyl-CoA + D-Glucosamine 1-phosphate → N-Acetyl-D-glucosamine 1-phosphate + CoA + H+ in the cytosol. Glucosamine-1-phosphate N-acetyltransferase (EC 2.3.1.4, 2.3.1.157), encoded by glmU.
- N-Acetyl-D-glucosamine 1-phosphate + H+ + UTP → Diphosphate + UDP-N-acetyl-D-glucosamine in the cytosol. UDP-N-acetylglucosamine diphosphorylase (EC 2.7.7.23), encoded by glmU.
- UDP-N-acetyl-D-glucosamine + Undecaprenyl phosphate → UMP + Undecaprenyl diphospho N-acetyl-glucosamine in the cytosol. UDP-N-acetylglucosamine:undecaprenylphosphate N-acetylglucosamine -1-phosphate transferase, encoded by rfe.
- UDP-N-acetyl-D-mannosaminouronate + Undecaprenyl diphospho N-acetyl-glucosamine → H+ + UDP + Undecaprenyl-diphospho-N-acetylglucosamine-N-acetylmannosaminuronate in the cytosol. UDP-N-acetyl-D-mannosaminuronic acid transferase (EC 2.4.1.180), encoded by wecG.
- DTDP-4-acetamido-4,6-dideoxy-D-galactose + Undecaprenyl-diphospho-N-acetylglucosamine-N-acetylmannosaminuronate → DTDP + H+ + Undecaprenyl-diphospho N-acetylglucosamine-N-acetylmannosaminuronate-N-acetamido-4,6-dideoxy-D-galactose in the cytosol. DTDP-N-4-acetamido-4,6-dideoxy-D-galactose transferase (EC 2.4.1.325), encoded by rffT.
- UDP-N-acetyl-D-glucosamine ⇌ UDP-N-acetyl-D-mannosamine in the cytosol. UDP-N-acetylglucosamine 2-epimerase (EC 5.1.3.14), encoded by wecB.
- H2O + 2 NAD+ + UDP-N-acetyl-D-mannosamine → 3 H+ + 2 NADH + UDP-N-acetyl-D-mannosaminouronate in the cytosol. UDP-N-acetyl-D-mannosamine oxidoreductase (EC 1.1.1.336), encoded by wecC.
- Phosphoenolpyruvate + UDP-N-acetyl-D-glucosamine → Phosphate + UDP-N-acetyl-3-O-(1-carboxyvinyl)-D-glucosamine in the cytosol. UDP-N-acetylglucosamine 1-carboxyvinyltransferase (EC 2.5.1.7), encoded by murA.
- H+ + NADPH + UDP-N-acetyl-3-O-(1-carboxyvinyl)-D-glucosamine → NADP+ + UDP-N-acetylmuramate in the cytosol. UDP-N-acetylenolpyruvoylglucosamine reductase (EC 1.3.1.98), encoded by murB.
- L-Alanine + ATP + UDP-N-acetylmuramate → ADP + H+ + Phosphate + UDP-N-acetylmuramoyl-L-alanine in the cytosol. UDP-N-acetylmuramoyl-L-alanine synthetase (EC 6.3.2.8), encoded by murC.
- ATP + D-Glutamate + UDP-N-acetylmuramoyl-L-alanine → ADP + H+ + Phosphate + UDP-N-acetylmuramoyl-L-alanyl-D-glutamate in the cytosol. UDP-N-acetylmuramoyl-L-alanyl-D-glutamate synthetase (EC 6.3.2.9), encoded by murD.
- Meso-2,6-Diaminoheptanedioate + ATP + UDP-N-acetylmuramoyl-L-alanyl-D-glutamate → ADP + H+ + Phosphate + UDP-N-acetylmuramoyl-L-alanyl-D-gamma-glutamyl-meso-2,6-diaminopimelate in the cytosol. UDP-N-acetylmuramoyl-L-alanyl-D-glutamyl-meso-2,6-diaminopimelate synthetase (EC 6.3.2.13), encoded by murE.
- DTTP + D-Glucose 1-phosphate + H+ → DTDPglucose + Diphosphate in the cytosol. Glucose-1-phosphate thymidylyltransferase (EC 2.7.7.24), encoded by rfbA or rffH.
- DTDPglucose → DTDP-4-dehydro-6-deoxy-D-glucose + H2O in the cytosol. DTDPglucose 4,6-dehydratase (EC 4.2.1.46), encoded by rffG or rfbB.
- DTDP-4-dehydro-6-deoxy-D-glucose + L-Glutamate → 2-Oxoglutarate + DTDP-4-amino-4,6-dideoxy-D-galactose in the cytosol. DTDP-4-amino-4,6-dideoxy-D-glucose transaminase (EC 2.6.1.59), encoded by wecE.
- Acetyl-CoA + DTDP-4-amino-4,6-dideoxy-D-galactose → CoA + DTDP-4-acetamido-4,6-dideoxy-D-galactose + H+ in the cytosol. DTDP-4-amino-4,6-dideoxy-D-glucose acetyltransferase (EC 2.3.1.210), encoded by wecD.
- D-Glucose 1-phosphate + H+ + UTP → Diphosphate + UDPglucose in the cytosol. UTP-glucose-1-phosphate uridylyltransferase (irreversible) (EC 2.7.7.9, 2.7.7.64), encoded by galU.
- H2O + 2 NAD+ + UDPglucose → 3 H+ + 2 NADH + UDP-D-glucuronate in the cytosol. UDPglucose 6-dehydrogenase (EC 1.1.1.22), encoded by ugd.
- D-Fructose 6-phosphate + L-Glutamine → D-Glucosamine 6-phosphate + L-Glutamate in the cytosol. Glutamine-fructose-6-phosphate transaminase (EC 2.6.1.16), encoded by glmS.
- D-Glucosamine 1-phosphate ⇌ D-Glucosamine 6-phosphate in the cytosol. Phosphoglucosamine mutase (EC 5.4.2.10), encoded by glmM.
- D-Glutamate ⇌ L-Glutamate in the cytosol. Glutamate racemase (EC 5.1.1.3), encoded by murI.
- H2O + 1D-myo-Inositol 1-phosphate → Myo-Inositol + Phosphate in the cytosol. Myo-inositol 1-phosphatase (EC 3.1.3.25), encoded by suhB.
- DTDP-4-dehydro-6-deoxy-L-mannose + H+ + NADPH → DTDP-L-rhamnose + NADP+ in the cytosol. DTDP-4-dehydrorhamnose reductase (EC 1.1.1.133), encoded by rfbD.
- H2O + Undecaprenyl diphosphate → H+ + Phosphate + Undecaprenyl phosphate in the cytosol. Undecaprenyl-diphosphatase, encoded by ybjG or pgpB or uppP.
- Undecaprenyl phosphate + Uridine 5''-diphospho-{beta}-4-deoxy-4-amino-L-arabinose → Undecaprenyl phosphate-4-amino-4-deoxy-L-arabinose + UDP in the cytosol. Undecaprenyl phosphate 4-amino-4-deoxy L-arabinose synthase, encoded by yfbF.
- H2O + Undecaprenyl diphosphate → H+ + Phosphate + Undecaprenyl phosphate in the periplasm. Undecaprenyl-diphosphatase (periplasm), encoded by pgpB or uppP or ybjG.
- GDP-4-dehydro-6-deoxy-D-mannose → GDP-4-oxo-L-fucose in the cytosol. GDP-4-dehydro-6-deoxy-D-mannose epimerase (EC 5), encoded by wcaG.
- GDP-4-oxo-L-fucose + H+ + NADPH → GDP-L-fucose + NADP+ in the cytosol. GDP-4-oxo-L-fucose reductase (EC 1.1.1.271), encoded by wcaG.
- GDP-D-mannose + H2O → GDP + H+ + D-Mannose in the cytosol. GDP-mannose mannosyl hydrolase, encoded by wcaH.
- GDP-D-mannose + H2O → GMP + 2 H+ + D-Mannose 1-phosphate in the cytosol. GDP-mannose phyrophosphatase (EC 3.6.1.-, 3.6.1.21), encoded by yffH.
- GDP + H+ + D-Mannose 1-phosphate → GDP-D-mannose + Phosphate in the cytosol. Mannose-1-phosphate guanylyltransferase (GDP) (EC 2.7.7.22), encoded by cpsB.
- GDP-D-mannose → GDP-4-dehydro-6-deoxy-D-mannose + H2O in the cytosol. GDP-D-mannose dehydratase (EC 4.2.1.47), encoded by gmd.

Genes: fabB, fabF, fabA, fabZ, fabG, aas, acpP, rffT, rfe, wecG, ddlA, ddlB, fabI, eutC, eutB, ydiD, fadD, acpH, tesB, glmU, rfbA, rffH, galU, wcaG, wcaH, yffH, glmS, murI, gmd, cpsB, suhB, glmM, mraY, wecD, wecE, rfbD, rffG, rfbB, murE, wecC, wecB, murA, murG, murD, murC, murB, ybjG, pgpB, uppP, ugd, murF, yfbF